NAD+ biogenesis and its transcriptional regulation in S
Regulation of NAD+ Homeostasis by SsNrtR in Streptococcus Sobrinus: A Critical Determinant of Its Cariogenic Potential. Shuojie Lv, et al. Pathogens. 2025 Dec;14(12). PMC12735969, F1

NAD+ biogenesis and its transcriptional regulation in S. sobrinus. Pathway diagram showing biochemical transformations (arrows) of precursors and intermediates (shown via the same abbreviations as in the text). In the Nam salvage pathway (salvage I pathway), NaMN is synthesized from NA and Nam precursors that are taken up by the niacin transporter (NiaY). The Universal NaMN-to-NAD pathway utilizes nicotinate mononucleotide adenylyltransferase (nadD) and NAD synthetase (nadE). In the salvage III pathway, NAD+ is synthesized from the exogenous RNam precursor delivered by the RNam transporter (pnuC) via consecutive reactions catalyzed by two separate domains of NadR, nicotinamide mononucleotide adenylyltransferase (nadRAT), and nicotinamide riboside kinase (nadRK). The purple lines point to regulated genes (NrtR regulon members)
